Zap70 (zeta-chain (TCR) associated protein kinase)
Mus musculus, PhosphoSitePlus kinase-substrate dataset

Notation: residue and position, then seven residues on each side, with modifiable residues in lower case

Substrates (3):
- Lat (linker for activation of T cells): Y136 EDDyPNGyLVVLPDS in LAT (in vivo); Y175 SVESCEDyVNVPESE in LAT (in vivo); Y235 DGEEAPDyENLQELN in LAT (in vivo); Y195 SLDGSREyVNVsPEQ in LAT (in vivo)
- Mapk14 (mitogen-activated protein kinase 14): Y323 DEPVADPyDQSFESR (in vitro, human kinase)
- Sh2b3 (SH2B adaptor protein 3): Y536 LRAIDNQyTPLSQLC (in vitro, human kinase)
